Text mining of the figure suggests these Homo sapiens genes: BCL2, PIK3R5, ANGPTL2, BCL2L1, PIK3R6, SYK, NFATC1, PIK3CG, PIK3R4, PIK3CB, PIK3CA, NFKB1, PIK3R3, PIK3CD

Caption: Model of tumor cell resistance to antineoplastic therapy through angiopoietin-like protein 2 (ANGPTL2) expression. Tumor cell-secreted ANGPTL2 induces spleen tyrosine kinase (Syk), which activates phosphoinositide 3-kinase (PI3K) and nuclear factor of activated T cells c (NFATc). The PI3K pathway activates nuclear factor-κB (NF-κB) signaling and induces expression of anti-apoptotic BCL-2 family members to inhibit apoptosis. In addition, ANGPTL2 upregulates itself through NFATc.
Paper: Angiopoietin-like protein 2 renders colorectal cancer cells resistant to chemotherapy by activating spleen tyrosine kinase–phosphoinositide 3-kinase-dependent anti-apoptotic signaling. Haruki Horiguchi, et al. Cancer Sci. 2014 Dec;105(12):1550-1559. PMC4317964, Fig. 7
Pathway figure: Tumor cell resistance to antineoplastic therapy through angiopoietin-like protein 2 (ANGPTL2) expression
